GIPC2 (GIPC PDZ domain containing family, member 2)
Signalling relations curated in SPIKE. Organism: Homo sapiens.

Interacts with: IGSF21 (Y2H) [PMID 16169070]; SETDB1 (Y2H) [PMID 16169070]; UNC119 (Y2H) [PMID 16169070]; PTN (Y2H) [PMID 16169070]